# arabinosyltransferase C
KEGG ortholog K11387
Symbol: embC
EC: 2.4.2.-

## Pathways
* Lipoarabinomannan (LAM) biosynthesis (map00571)

## Functional classification
* KEGG Orthology (KO) > Brite Hierarchies > Protein families: metabolism > Glycosyltransferases
* Glycosyltransferases > Polysaccharide > Bacterial polysaccharide (excluding LPS)

## Genes in model organisms
* Mycobacterium tuberculosis H37Rv: embC

## Cross-references
* GO: 0052636
* CAZy: GT53

## References
* Telenti A et al. The emb operon, a gene cluster of Mycobacterium tuberculosis involved in resistance to ethambutol. Nat Med 3:567-70 (1997) PMID:9142129
